GntR regulon
Mannheimia succiniciproducens MBEL55E, RegPrecise 3

Biological process: Gluconate utilization
Effector: Gluconate
Regulator family: LacI
Regulator locus tag: MS1242
Regulog: GntR - Pasteurellales
Regulator type: Transcription factor
Regulation mode: repressor
Size: 5 genes in 2 operons
Method: comparative genomics reconstruction; positions are relative to the first gene's start codon

Regulated operons:
Operon idnD-idnO-gntU-gntU
  Sites: AACAGTTACCGATAACAATA at -167 (score 5.5); GTATGTTACCAGTAACCAAT at -36 (score 5.6)
  idnD (MS0956): L-idonate 5-dehydrogenase (EC 1.1.1.264)
  idnO (MS0955): Gluconate 5-dehydrogenase (EC 1.1.1.69)
  gntU (MS0954): Low-affinity gluconate transporter
  gntU (MS0953): Low-affinity gluconate transporter
Operon gntK
  Sites: ATTGGTTACTGGTAACATAC at -201 (score 5.6); TATTGTTATCGGTAACTGTT at -70 (score 5.5)
  gntK (MS0957): Thermoresistant gluconokinase (EC 2.7.1.12)
